Ortholog: putative (di)nucleoside polyphosphate hydrolase
KEGG ortholog K08311
Symbol: nudH
EC: 3.6.1.-

[Reactions catalysed]
* 5'-Triphospho-[mRNA] + H2O <=> 5'-Phospho-[mRNA] + Diphosphate (R10816)

[Pathways]
* RNA degradation (map03018)

[Functional classification]
* KEGG Orthology (KO) > Brite Hierarchies > Protein families: genetic information processing > Messenger RNA biogenesis
* Messenger RNA biogenesis > Prokaryotic type > Bacterial mRNA degradation factors > Other RNA degradation factors > Others

[Genes in model organisms]
* Escherichia coli K-12 MG1655: rppH
* Pseudomonas aeruginosa PAO1: ygdP

[Cross-references]
* COG: COG0494

[References]
* Deana A et al. The bacterial enzyme RppH triggers messenger RNA degradation by 5' pyrophosphate removal. Nature 451:355-8 (2008) PMID:18202662
